Mesylates
Equus caballus, Comparative Toxicogenomics Database, MeSH D008698

Mesylates analog results in decreased activity of protein:
- BCHE (PMID 30088833)
